Ortholog: nitrogen regulatory protein PII 1
KEGG ortholog K02589
Symbol: nifHD1, nifI1

## Functional classification
KEGG Orthology (KO) > Not Included in Pathway or Brite > Unclassified: genetic information processing > Transcription

## Cross-references
COG: COG0347
